AMP biosynthesis via de novo pathway in Caldicellulosiruptor saccharolyticus (strain ATCC 43494 / DSM 8903 / Tp8T 6331)

Class: Purine metabolism

Sub-pathway: AMP from IMP
Step 1 of 2: Adenylosuccinate synthetase, gene purA (Csac_2578), UniProt A4XML6, EC 6.3.4.4
  IMP + L-aspartate + GTP = N(6)-(1,2-dicarboxyethyl)-AMP + GDP + phosphate + 2 H(+) [RHEA:15753]
  Cofactors: Mg(2+)
  Location: Cytoplasm
  Function: Plays an important role in the de novo pathway of purine nucleotide biosynthesis. Catalyzes the first committed step in the biosynthesis of AMP from IMP.
  Evidence for the pathway: by sequence model
